RHEA:20205: methyl-ONN-azoxymethanol beta-D-glucosyltransferase

Enzyme classification: EC 2.4.1.171, methyl-ONN-azoxymethanol beta-D-glucosyltransferase
Equation: methylazoxymethanol + UDP-alpha-D-glucose = cycasin + UDP + H(+)
Left side:
- methylazoxymethanol: CHEBI:29323; formula C2H6N2O2, charge 0; SMILES C/[N+]([O-])=N/CO
- UDP-alpha-D-glucose [UDP-α-D-glucose(2−)]: CHEBI:58885; formula C15H22N2O17P2, charge -2; SMILES O=c1ccn([C@@H]2O[C@H](COP(=O)([O-])OP(=O)([O-])O[C@H]3O[C@H](CO)[C@@H](O)[C@H](O)[C@H]3O)[C@@H](O)[C@H]2O)c(=O)[nH]1
Right side:
- cycasin: CHEBI:17074; formula C8H16N2O7, charge 0; SMILES C/[N+]([O-])=N\CO[C@@H]1O[C@H](CO)[C@@H](O)[C@H](O)[C@H]1O
- UDP [UDP(3−)]: CHEBI:58223; formula C9H11N2O12P2, charge -3; SMILES O=c1ccn([C@@H]2O[C@H](COP(=O)([O-])OP(=O)([O-])[O-])[C@@H](O)[C@H]2O)c(=O)[nH]1
- H(+) [hydron]: CHEBI:15378; formula H, charge 1; SMILES [H+]
Reaction SMILES (left to right): C/[N+]([O-])=N/CO.O=C1C=CN([C@@H]2O[C@H](COP(=O)([O-])OP(=O)([O-])O[C@H]3O[C@H](CO)[C@@H](O)[C@H](O)[C@H]3O)[C@@H](O)[C@H]2O)C(=O)N1>>C/[N+]([O-])=N\CO[C@@H]1O[C@H](CO)[C@@H](O)[C@H](O)[C@H]1O.O=C1C=CN([C@@H]2O[C@H](COP(=O)([O-])OP(=O)([O-])[O-])[C@@H](O)[C@H]2O)C(=O)N1.[H+]
Status: approved, chemically balanced.
Gene Ontology function: GO:0047236 methyl-ONN-azoxymethanol beta-D-glucosyltransferase activity
Cross-references: MetaCyc 2.4.1.171-RXN; KEGG R03547
Comment: Published in: Tadera, K., Yagi, F., Arima, M. and Kobayashi, A. Formation of cycasin from methylazoxymethanol by UDP-glucosyltransferase from leaves of Japanese cycad. Agric. Biol. Chem. 49 (1985) 2827–2828.
